MNXR111840: R08285

Reaction: H(+) (MNXM1) + ifosfamide (MNXM5790) + O2 (MNXM735438) + NADPH (MNXM738702) = 4-Hydroxyifosfamide (MNXM5541) + NADP(+) (MNXM5) + H2O (WATER)
Mass and charge balanced.
EC numbers: 1.14.14.-; 1.14.14.1 (unspecific monooxygenase)

The same reaction in each source database:
- KEGG R08285: Ifosfamide + NADPH + H+ + Oxygen <=> 4-Hydroxyifosfamide + NADP+ + H2O
- ModelSEED rxn11813 (R08285): NADPH + O2 + H+ + Ifosfamide = H2O + NADP + 4-Hydroxyifosfamide
